MNXR186310: reaction in the MetaNetX namespace

Reaction: (9Z,12Z)-hexadecadienoyl-CoA (MNXM10467) + 2 FERRICYTOCHROME-B5 (MNXM726595) + 2 H2O (WATER) = (9Z)-hexadecenoyl-CoA (MNXM1364251) + 2 FERROCYTOCHROME-B5 (MNXM726613) + O2 (MNXM735438)
Not balanced or not checked.

The same reaction in each source database:
- ModelSEED rxn45453: O2 + 2 H+ + 16:1-delta9-CoA + 2 FERROCYTOCHROME-B5 = 2 H2O + 16:2-delta9,12-CoA + 2 FERRICYTOCHROME-B5
